Pyrazoles
Oryctolagus cuniculus, Comparative Toxicogenomics Database, MeSH D011720

Pyrazoles analog results in decreased activity of protein:
- ACE (PMID 21782455)

Interactions in context:
- Pyrazoles inhibits the reaction [CYP2E1 protein results in increased hydroxylation of Chlorzoxazone] (PMID 21600194)
